Pathway figure: Senescence as a therapeutically relevant response to CDK4/6 inhibitors
Paper: Senescence as a therapeutically relevant response to CDK4/6 inhibitors. Verena Wagner, et al. Oncogene. ;39(29):5165-5176. PMC7610384, F2
Candidate Homo sapiens genes, from OCR of the figure and alias matching: CDK4, CD274, CD8A, CD8B, TRBV20OR9-2, TRA, TRB, TRD, TRG, PDCD1, RPL17

Caption: In cancer cells with a functional RB pathway, treatment with CDK4/6 inhibitors usually induces quiescence or senescence. In some tumor types, senescence can be enforced by combined treatment with MEK inhibitors. The combination of a CDK4/6 inhibitor with a PI3K inhibitor can change the cell fate towards apoptosis, which is rarely seen in a monotherapy setting. Senescent cells have a characteristic phenotype that includes an enlarged and flattened morphology, increased senescence-associated β-Galactosidase activity (“blue cells”) and the senescence-associated secretory phenotype (SASP). The SASP promotes changes in the tumor microenvironment, like vascular remodeling (allowing for increased uptake of chemotherapy in pancreatic cancer) or recruitment of cytotoxic T cells. CDK4/6 inhibitors also induce enhanced expression of MHC-I complexes on cancer cells, facilitating activation of cytotoxic T cells. Combination treatment with checkpoint inhibitors (e.g. an anti-PD-1 antibody) can further improve the immune-mediated clearance of senescent cancer cells. In some tumors, treatment with CDK4/6 inhibitors can also reduce levels of immunosuppressive regulatory T cells or attract NK cells and promote NK-cell mediated cancer cell death.
